Arfaptin-2 (ARFIP2, UniProt P53365)

Organism: Homo sapiens

Function
Putative target protein of ADP-ribosylation factor. Involved in membrane ruffling

Regulation
Ras-related C3 botulinum toxin substrate 1 activates (+) Arfaptin-2